Hyperin (cpd06963) in ModelSEED biochemistry

formula C21H18O12, charge -2, mass 464.0; SMILES O=c1c(O[C@@H]2O[C@H](CO)[C@H](O)[C@H](O)[C@H]2O)c(-c2ccc(O)c(O)c2)oc2cc([O-])cc([O-])c12; InChIKey OVSQVDMCBVZWGM-DTGCRPNFSA-L

Synonyms: Quercetin 3-galactoside; hyperasid; hyperosid; hyperoside; quercetin 3-O-galactoside; quercetin 3-O-beta-D-galactoside; quercetin 3-galactoside; quercetin-3-O-galactoside

KEGG C10073; MetaCyc CPD-13509

Formed in:
- Quercetin + UDP-D-galactopyranose => UDP + 2 H+ + Hyperin (rxn45587)
Consumed in:
- UDP-glucose + Hyperin <=> UDP + H+ + quercetin 3-O-(2"-O-D-glucopyranosyl)-beta-D-galactopyranoside (rxn41959)